EC 3.2.1.92: peptidoglycan beta-N-acetylmuramidase

Other names: exo-beta-N-acetylmuramidase
Class: Hydrolases (EC 3.-.-.-) > Glycosylases (EC 3.2.-.-) > Glycosidases, i.e. enzymes hydrolyzing O- and S-glycosyl compounds (EC 3.2.1.-)
Reaction catalysed:
- Hydrolysis of terminal, non-reducing N-acetylmuramic residues

Swiss-Prot proteins (1 in 1 organisms):
- Bacillus subtilis (strain 168): namZ (P40407)
